Curated chemical-gene interactions, Comparative Toxicogenomics Database
Organism: Homo sapiens

The compound results in decreased activity of protein:
- SLCO1B3 (PMID 38761881)

Compound: ecliptasaponin A (MeSH C000611296)
